oligomeric urushiol biosynthesis (MetaCyc pathway; reactions matched in BKMS-react)

-  (EC 1.10.3): 3-[(8Z,11E,13Z)-pentadeca-8,11,13-trien-1-yl] )catechol + dioxygen = dimeric urushiol peroxide + H2O
   note: Monomeric urushiols would undergo autoxidation in the initial stages of reactions, with radical species formation from conjugated systems oxidation with atmospheric oxygen. A single electron would be abstracted from conjugated urushiols, producing a radical species and a superoxide. This results in the formation of dimeric urushiols with -HC-CH-, ether and peroxide linkages. This reaction requires further investigations |CITS: [17319686]|.; natural substrates
   ids: MetaCyc RXN-11657
-  (EC 1.10.3): 3-[(8Z,11E,13Z)-pentadeca-8,11,13-trien-1-yl] )catechol + dioxygen + reduced two electron carrier = 8'-(3,4-dihydroxy-5-alkenyl)phenyl-3-[9'E,11'E,13'Z-pentadecatrienyl]catechol + H2O + oxidized electron carrier
   note: Monomeric urushiols would undergo autoxidation in the initial stages of reactions, with radical species formation from conjugated systems oxidation with atmospheric oxygen. A single electron would be abstracted from conjugated urushiols, producing a radical species and a superoxide. This results in the formation of dimeric urushiols with -HC-CH-, ether and peroxide linkages. This reaction requires further investigations |CITS: [17319686]|.; natural substrates, generic
   ids: MetaCyc RXN-11661
Gene names in square brackets are Swiss-Prot proteins with that EC number.